Pathway figure: Schematic summary for the protective effects of escin on APAP-induced liver injury in mice
Paper: Escin protects against acetaminophen-induced liver injury in mice via attenuating inflammatory response and inhibiting ERK signaling pathway. Hung-Chen Lee, et al. Am J Transl Res. 2019;11(8):5170-5182. PMC6731419, F8
Automatic matches of the figure's words to Homo sapiens gene names (unchecked): MAPK3, CXCL14, CXCL2, CXCL11, CXCL13, CXCL1, PF4, CXCL3, CXCL8, CXCL9, CXCL12, MAPK1, IL17A, IL23A, CXCL10, NFKB1, PPBP, CXCL6, CXCL5, TNF, IL6, IL18

Caption: Schematic summary for the protective effects of escin on APAP-induced liver injury in mice. Escin treatment protects against APAP-induced liver injury through anti-inflammatory mechanism and the inhibition of the ERK signaling pathway.
